Automatic matches of the figure's words to Homo sapiens gene names (unchecked): GRB2, PTEN, MTOR

Caption: Signaling through EGFR. Signaling is initiated by interaction of ligands with EGFR. The resultant autophosphorylation of tyrosine kinase residues binds to the growth-factor-receptor-bound protein 2 (GRB2), and SOS is recruited to the plasma membrane. Subsequent activation of RAS activates RAS-RAF-MEK-MAPKs pathway. PI3Ks-AKT or RAS-PLCε-PKC are also known to be activated by signaling through EGFR. TM: transmembrane.
Paper: Advances of Targeted Therapy in Treatment of Unresectable Metastatic Colorectal Cancer. Suk-young Lee, et al. Biomed Res Int. 2016;2016:7590245. PMC4835624, F1
Pathway figure: Signaling through EGFR
